FBXO31: innate immunity interactions
Curated in InnateDB. Organism: Homo sapiens.

- Complex of 4 interactors (physical association). anti tag coimmunoprecipitation, embryonic kidney cell line, PMID 16357137
- FBXO31 interacts with SKP1 (physical association). anti tag coimmunoprecipitation, embryonic kidney cell line, PMID 16357137; affinity chromatography technology, PMID 16357137; affinity chromatography technology, PMID 23469015; anti tag coimmunoprecipitation, PMID 19412162